EC 1.3.1.16: beta-nitroacrylate reductase (BRENDA)
Reaction: 3-nitropropanoate + NADP+ = 3-Nitroacrylate + NADPH + H+
Class: Oxidoreductases > Acting on the CH-CH group of donors > With NAD+ or NADP+ as acceptor
Synonyms: nitroalkene reductase, nitroalkene reductase-I, nitroalkene reductase-II, prostaglandin reductase-1, PtGR-1, reductase, beta-nitroacrylate

Shaw, P.D. Biosynthesis of nitro-compounds. III. The enzymatic reduction of beta-nitroacrylic acid to beta-nitropropionic acid (1967), Biochemistry, 6, 2253-2260.
Organisms: Penicillium atrovenetum
Natural substrates and products: 3-nitroacrylate + NADPH -> 3-nitropropanoate + NADP+ (biosynthesis of beta-nitropropionic acid)
Substrates and products: 3-nitroacrylate + NADPH -> 3-nitropropanoate + NADP+ (highly specific); no substrates are acrylic acid, crotonic acid, fumaric acid, cinnamic acid, 2-hydroxy-3-nitropropionic acid, shikimic acid, aconitic acid, itaconic acid, pyruvic acid, phosphoenolpyruvate, cytochrome c
Cofactors: NADP+; NADPH (NADH cannot replace NADPH)
Inhibitors (-): enzyme is inhibited by sulfhydryl compounds, e.g. cysteine at concentrations equivalent to 3-nitroacrylic acid, inhibition probably due to the reaction of the sulfhydryl compounds with 3-nitroacrylic acid rather than an inhibition of the enzyme itself
KM: 0.037 mM for NADPH; 0.16 mM for 3-Nitroacrylate
Specific activity: 0.866 µmol/min/mg
Source tissue: mycelium
pH optimum: 5
pH range: 3-7 (at pH 3 about 35% of activity maximum, at pH 7 about 60% of activity maximum)
Purification: partial

Kawai, Y.; Inaba, Y.; Hayashi, M.; Tokitoh, N. Asymmetric synthesis of a nitroalkane by the use of novel nitroalkene reductases from baker's yeast (2001), Tetrahedron Lett., 42, 3367-3368.
Organisms: Saccharomyces cerevisiae
Protein: baker´s yeast, oriental yeast Japan
Substrates and products: (Z)-3-phenyl-2-nitro-2-butene + NADPH -> (2R,3R)-3-phenyl-2-nitrobutane + (2S,3R)-3-phenyl-2-nitrobutane + NADP+ (excellent enantioselectivity, moderate diastereoselectivity, mechanism)
Names used: nitroalkene reductase; nitroalkene reductase-I; nitroalkene reductase-II

Vitturi, D.A.; Chen, C.S.; Woodcock, S.R.; Salvatore, S.R.; Bonacci, G.; Koenitzer, J.R.; Stewart, N.A.; Wakabayashi, N.; Kensler, T.W.; Freeman, B.A.; Schopfer, F.J. Modulation of nitro-fatty acid signaling: prostaglandin reductase-1 is a nitroalkene reductase (2013), J. Biol. Chem., 288, 25626-25637.
Organisms: Homo sapiens, Rattus norvegicus
Substrates and products: (9E)-9-nitrooctadec-9-enoic acid + NADPH + H+ <=> 9-nitrostearic acid + NADP+ [Homo sapiens]; 10-nitrooctadec-9-enoic acid + NADPH + H+ -> 10-nitrostearic acid + NADP+ [Homo sapiens, Rattus norvegicus]; 9-nitrooctadec-9-enoic acid + NADPH + H+ -> 9-nitrostearic acid + NADP+ [Homo sapiens, Rattus norvegicus]; enzyme is specific for the reduction of the nitroalkene moiety, yielding saturated non-electrophilic products [Homo sapiens, Rattus norvegicus]
Cofactors: NADH (NADPH is preferred over NADH) [Homo sapiens, Rattus norvegicus]; NADPH (NADPH is preferred over NADH) [Homo sapiens, Rattus norvegicus]
KM: 0.000085 mM for (9E)-9-nitrooctadec-9-enoic acid (pH 7.0, temperature not specified in the publication) [Homo sapiens]
kcat/KM: 81 mM-1 s-1 for (9E)-9-nitrooctadec-9-enoic acid (pH 7.0, temperature not specified in the publication) [Homo sapiens]
Function: physiological function (overexpression of prostaglandin reductase-1 in HEK-293T cells promotes nitroalkene metabolism to inactive nitroalkanes, an effect that abrogates the Nrf2-dependent induction of heme oxygenase-1 expression by nitro-oleic acid) [Homo sapiens, Rattus norvegicus]
Source tissue: liver [Homo sapiens, Rattus norvegicus]
Cloning: expression in HEK-293T cell [Homo sapiens, Rattus norvegicus]
Names used: prostaglandin reductase-1 [Homo sapiens, Rattus norvegicus]; PtGR-1 [Homo sapiens, Rattus norvegicus]